Biosynthesis of teichoic acid

Organism: Bacillus subtilis 168
Source: SubtiWiki functional category

Parent categories: Cellular processes > Cell envelope and cell division > Cell wall synthesis

Genes and their functions:
- dltA (BSU_38500): biosynthesis of teichoic acid
   product: D-alanyl-D-alanine carrier protein ligase
   EC: 6.1.1.13
   reaction: ATP + D-alanine + holo-dltC => AMP + D-alanyl-dltC + diphosphate (according to UniProt) [PMID 37308592]
   localization: cytoplasm (according to UniProt)
- dltB (BSU_38510): biosynthesis of teichoic acid
   product: D-alanine transfer from dltC to undecaprenol-phosphate
   localization: cytoplasma membrane [PMID 30283133]
- dltC (BSU_38520): biosynthesis of teichoic acid
   product: D-alanine carrier protein
   EC: 6.1.1.13
   reaction: receives D-alanine from dltA [PMID 37308592]
   modification: modified with the 4-phosphopantetheine (Ppant) group at Ser35, by acpS [PMID 30283133], then further modified with a d-alanyl group by dltA, through a thioester bond [PMID 30283133]
   localization: cytoplasm (according to UniProt)
- dltD (BSU_38530): biosynthesis of teichoic acid
   product: D-alanine transfer from undecaprenol-phosphate to the poly(glycerophosphate) chain
   localization: cell membrane (according to UniProt)
- dltE (BSU_38540): biosynthesis of teichoic acid
   product: D-alanine transfer from undecaprenol-phosphate to the poly(glycerophosphate) chain
   localization: cytoplasm (according to UniProt)
- dltX (BSU_38499): D-alanylation of lipoteichoic acid
   product: membrane microprotein
   reaction: interacts with both dltB and dltD and facilitates the interaction between those proteins [PMID 37308592]; involved in D-alanine transfer from dltB to dltD [PMID 37308592]
   localization: cell membrane (according to UniProt)
- ggaA (BSU_35690): biosynthesis of teichoic acid
   modification: phosphorylated on Arg-85 [PMID 22517742]
- ggaB (BSU_35680): biosynthesis of teichoic acid
   localization: cell membrane (according to UniProt)
- gtaB (BSU_35670): biosynthesis of teichoic acid
   product: UTP-glucose-1-phosphate uridylyltransferase
   EC: 2.7.7.9
   reaction: produces UDP-glucose from UTP and glucose-1-phosphate [PMID 33556370]
   modification: phosphorylated on Arg-76 [PMID 22517742]; phosphorylated on ser/ thr/ tyr [PMID 16493705]
- gtcA (BSU_38210): glycosylation of teichoic acids
   product: flippase for teichoic acid glycosylation
   localization: cell membrane (according to UniProt)
- mnaA (BSU_35660): biosynthesis of teichoic acid
   product: UDP-N-acetylglucosamine 2-epimerase
   EC: 5.1.3.14
   reaction: UDP-N-acetyl-α-D-glucosamine => UDP-N-acetyl-α-D-mannosamine (according to UniProt)
   localization: cytoplasm (according to Swiss-Prot)
   essential: yes
- pgcA (BSU_09310): interconversion of glucose 6-phosphate and alpha-glucose 1-phosphate
   product: alpha-phosphoglucomutase
   EC: 5.4.2.2
   reaction: α-D-glucose 1-phosphate => α-D-glucose 6-phosphate (according to UniProt); D-glucosamine 6-phosphate => α-D-glucosamine 1-phosphate (secondary activity, this activity is increased by a G47S mutation) [PMID 31589605]
   modification: phosphorylated on ser/ thr/ tyr [PMID 16493705], [PMID 17726680]
- tagA (BSU_35750): biosynthesis of teichoic acid
   product: UDP-N-acetyl-D-mannosamine transferase
   EC: 2.4.1.187
   reaction: N-acetyl-α-D-glucosaminyl-1-diphospho-di-trans,octa-cis-undecaprenol + UDP-N-acetyl-α-D-mannosamine => H+ + N-acetyl-β-D-mannosaminyl-(1→4)-N-acetyl-α-D-glucosaminyl di-trans,octa-cis-undecaprenyl diphosphate + UDP (according to UniProt)
   localization: secreted (according to Swiss-Prot)
   essential: yes
- tagB (BSU_35760): biosynthesis of teichoic acid
   product: putative CDP-glycerol:glycerol phosphate glycerophosphotransferase
   EC: 2.7.8.-
   reaction: adds a single glycerol phosphate residue to the non-reducing end of the undecaprenol-phosphate-linked N-acetylmannosamine-(1,4)-N-acetylglucosamine-1-phosphate [PMID 17660278]; CDP-glycerol + N-acetyl-β-D-mannosaminyl-(1→4)-N-acetyl-α-D-glucosaminyl di-trans,octa-cis-undecaprenyl diphosphate => 4-O-[(2R)-glycerylphospho]-N-acetyl-β-D-mannosaminyl-(1→4)-N-acetyl-α-D-glucosaminyl di-trans,octa-cis-undecaprenyl diphosphate + CMP + H+ (according to UniProt)
   localization: cell membrane [PMID 17660278]
   essential: yes
- tagC (BSU_35770): biosynthesis of teichoic acid
   localization: cytoplasm (homogenous) [PMID 16479537]
- tagD (BSU_35740): biosynthesis of teichoic acid
   product: glycerol-3-phosphate cytidylyltransferase
   EC: 2.7.7.39
   reaction: CTP + H+ + sn-glycerol 3-phosphate => CDP-glycerol + diphosphate (according to UniProt)
   localization: cytoplasm (according to Swiss-Prot)
   essential: yes
- tagE (BSU_35730): biosynthesis of teichoic acid
   product: UDP-glucose:polyglycerol phosphate glucosyltransferase
   EC: 2.4.1.52
   reaction: transfer of glucose from UDP-glucose to glycerol phosphate in polymeric form [PMID 21558268]; 4-O-{[(2R)-1-glycerylphospho](n)-(2R)-1-glycerylphospho}-N-acetyl-β-D-mannosaminyl-(1→4)-N-acetyl-α-D-glucosaminyl undecaprenyl diphosphate + n UDP-α-D-glucose => 4-O-{[(2R)-2-α-D-glucosyl-1-glycerylphospho](n)-(2R)-1-glycerylphospho}-N-acetyl-β-D-mannosaminyl-(1→4)-N-acetyl-α-D-glucosaminyl undecaprenyl diphosphate + n H+ + n UDP (according to UniProt)
   modification: phosphorylation on Ser-2 [PMID 17218307]
   localization: cytoplasm (according to Swiss-Prot)
- tagF (BSU_35720): biosynthesis of teichoic acid
   product: CDP-glycerol:polyglycerol phosphate glycero-phosphotransferase
   EC: 2.7.8.12
   reaction: 4-O-[(2R)-glycerylphospho]-N-acetyl-β-D-mannosaminyl-(1→4)-N-acetyl-α-D-glucosaminyl di-trans,octa-cis-undecaprenyl diphosphate + n CDP-glycerol => 4-O-{[(2R)-1-glycerylphospho](n)-(2R)-1-glycerylphospho}-N-acetyl-β-D-mannosaminyl-(1→4)-N-acetyl-α-D-glucosaminyl undecaprenyl diphosphate + n CMP + n H+ (according to UniProt)
   localization: membrane associated [PMID 18763711]
   essential: yes
- tagG (BSU_35710): Biosynthesis of teichoic acid
   product: ABC transporter for teichoic acid translocation (permease)
   localization: cell membrane (according to UniProt)
   essential: yes
- tagH (BSU_35700): Biosynthesis of teichoic acid
   product: ABC transporter for teichoic acid translocation (ATP-binding protein)
   EC: 3.6.3.40
   reaction: ATP + H2O + teichoic acid(Side 1) => ADP + phosphate + teichoic acid(Side 2) (according to UniProt)
   localization: membrane associated (via tagG) [PMID 10092453]
   essential: yes
- tagO (BSU_35530): biosynthesis of teichoic acid
   product: undecaprenyl-phosphate-GlcNAc-1-phosphate transferase
   EC: 2.7.8.33
   reaction: di-trans,octa-cis-undecaprenyl phosphate + UDP-N-acetyl-α-D-glucosamine => N-acetyl-α-D-glucosaminyl-1-diphospho-di-trans,octa-cis-undecaprenol + UMP (according to UniProt)
   localization: cell membrane (according to UniProt)
   essential: yes
- yngA (BSU_18170): glycosylation of teichoic acids
   product: flippase for teichoic acid glycosylation
   localization: cell membrane (according to UniProt)
